Graphic representation of the Pten/PI3K/Akt signaling pathway
Glioma Cell Growth Inhibition Following Photochemical Internalization Enhanced Non-Viral PTEN Gene Transfection. Marlon S. Mathews, et al. Lasers Surg Med. ;44(9):746-754. PMC4141883, F1

Graphic representation of the Pten/PI3K/Akt signaling pathway. PTEN has major implication in PI3 kinase (PI3K) signal transduction pathway and negatively controls PI3K phosphorylation. PTEN is implicated in cell cycle progression and cell death control through inhibition of PI3K-Akt signal transduction pathway and in the control of cell migration and spreading through its interaction with focal adhesion kinase (FAK).
